JK184
Mus musculus, Comparative Toxicogenomics Database, MeSH C525593

JK184 affects the activity of protein:
- Gli1, Gli2 (PMID 19222062)

Interactions in context:
- JK184 binds to and results in decreased activity of ADH7 protein (PMID 19222062)
- JK184 inhibits the reaction [TUBA1A protein binds to TUBA1A protein] (PMID 19222062)
